Pathway figure: Summary of the known signaling pathways thought to control aspects of entry into quiescence
Paper: “Sleeping Beauty”: Quiescence in Saccharomyces cerevisiae  . Joseph V. Gray, et al. Microbiol Mol Biol Rev. 2004 Jun;68(2):187-206. PMC419917, FIG. 3
Candidate Homo sapiens genes, from OCR of the figure and alias matching: PRKCH, PRKCG, PRKD3, PRKCI, PRKACA, PRKACB, PRKCA, PRKCB, PRKCD, PRKCZ, PRKAR2A, PRKAR1A, PRKAR2B, RORC, PRKCE, PRKACG, PRKAR1B, PRKCQ

Caption: Summary of the known signaling pathways thought to control aspects of entry into quiescence. The TOR and PKA pathways are active in the presence of nutrients and act to repress aspects of quiescence. When cells are starved of carbon, both pathways are downregulated. Inactivation of the TORs causes activation (albeit transiently) of PKC, leading to some characteristics of quiescence such as a remodeled cell wall. The Snf1 pathway is inhibited by the presence of fermentable carbon sources such as glucose. When such sources are depleted, Snf1 is activated and contributes to the switch from fermentative to respiratory metabolism that is essential for entry into quiescence.
